Regulator: GTF2F1 (general transcription factor IIF subunit 1)
Species: Homo sapiens
Database: CollecTRI2
Regulator class: candidate transcription cofactor
Content: signed links from curated resources and from text mining of abstracts (ExTRI2); counts in brackets are statements of an increase or a decrease

Activated targets (2):
- CTDSP1 (CTD small phosphatase 1): ExTRI2; PMID 12721286
- CTDP1 (CTD phosphatase 1): ExTRI2 (5 up, 0 down); PMID 15723518, 12578358, 12732728, 15723517, 12591941, 19215094, 12721286

Repressed targets (1):
- MSX2 (msh homeobox 2): ExTRI2; PMID 15970589

Targets with no sign in the literature, given a positive sign by the database's default rules (2):
- AR (androgen receptor): ExTRI2; PMID 15023052
- BGLAP (bone gamma-carboxyglutamate protein): TRRUST; PMID 9265625
